# amino acid ABC transporter ATP binding protein (PA1256)

Organism: Pseudomonas aeruginosa PAO1
Location: Cytoplasmic Membrane
General function: hydroxyproline transport
Specific function: ATP binding, ATPase activity